isoquinoline
Rattus norvegicus, Comparative Toxicogenomics Database, MeSH C039109

Effects on cell and tissue processes:
- [Sodium Fluoride affects metabolic process] which results in increased abundance of isoquinoline, in Serum (PMID 34089294)
